Type: protein
Organism: Homo sapiens

Curated causal relations that act on it:
1. ERK1/2 (protein family: MAPK3, MAPK1) down-regulates [this protein] by phosphorylation.
  Evidence (PMID 21385839; Homo sapiens; inferred from 70% family members): Phosphorylation of [this protein] at serine 460 modulates binding and trafficking of calsyntenin-1mutation of klc1ser460 to an alanine residue, to preclude phosphorylation, increased the binding of calsyntenin-1, whereas mutation to an aspartate residueklc1ser460 is a predicted mitogen-activated protein kinase (mapk) target site, and we show that extracellular-signal-regulated kinase (erk) phosphorylates this residue in vitro.
2. Gbeta (protein family: GNB5, GNB3, GNB1, GNB2, GNB4) down-regulates [this protein] by phosphorylation.
  Evidence (PMID 21385839; Homo sapiens; inferred from 70% family members): Phosphorylation of [this protein] at serine 460 modulates binding and trafficking of calsyntenin-1mutation of klc1ser460 to an alanine residue, to preclude phosphorylation, increased the binding of calsyntenin-1, whereas mutation to an aspartate residueklc1ser460 is a predicted mitogen-activated protein kinase (mapk) target site, and we show that extracellular-signal-regulated kinase (erk) phosphorylates this residue in vitro.
3. MAPK1 (Mitogen-activated protein kinase 1) down-regulates [this protein] by phosphorylation at Ser460 (YKACKVDsPTVTTTL).
  Evidence (PMID 21385839; Homo sapiens): Phosphorylation of [this protein] at serine 460 modulates binding and trafficking of calsyntenin-1mutation of klc1ser460 to an alanine residue, to preclude phosphorylation, increased the binding of calsyntenin-1, whereas mutation to an aspartate residueklc1ser460 is a predicted mitogen-activated protein kinase (mapk) target site, and we show that extracellular-signal-regulated kinase (erk) phosphorylates this residue in vitro.
4. MAPK3 (Mitogen-activated protein kinase 3) down-regulates [this protein] by phosphorylation at Ser460 (YKACKVDsPTVTTTL).
  Evidence (PMID 21385839; Homo sapiens): Phosphorylation of [this protein] at serine 460 modulates binding and trafficking of calsyntenin-1mutation of klc1ser460 to an alanine residue, to preclude phosphorylation, increased the binding of calsyntenin-1, whereas mutation to an aspartate residueklc1ser460 is a predicted mitogen-activated protein kinase (mapk) target site, and we show that extracellular-signal-regulated kinase (erk) phosphorylates this residue in vitro.

Regulated entity: KLC1
Identifier: Q07866
Protein name: Kinesin light chain 1